Ryanodine receptor 2 (RYR2, UniProt Q92736)

Organism: Homo sapiens
Copies in the complex: 4

Transport:
Calcium: Cardiomyocyte, sarcoplasmic reticulum => Cardiomyocyte, Cytosol; transporter in Cardiomyocyte, sarcoplasmic reticulum

Function:
Communication between transverse-tubules and sarcoplasmic reticulum. Contraction of cardiac muscle is triggered by release of calcium ions from SR following depolarization of T- tubules